Causal activity model. Organism: Danio rerio.

1. activity of zgc:100846 [mutant phenotype: PMID 41961863]
   is causally upstream of or within regulation of axonogenesis [mutant phenotype: PMID 41961863]
2. activity of zgc:100846 [mutant phenotype: PMID 41961863]
   is causally upstream of or within neuron projection organization [mutant phenotype: PMID 41961863]
3. activity of zgc:100846 [mutant phenotype: PMID 41961863]
   is causally upstream of or within swimming behavior [mutant phenotype: PMID 41961863]

Gene products: zgc:100846

Model: Neuron projection organization enabled by zgc100846 Drer